An enzyme

Name of this enzyme: Transferred to 7.2.2.19
EC 3.6.3.10
Class: Hydrolases > Acting on acid anhydrides > Acting on acid anhydrides to catalyse transmembrane movement of substances

## Comment
* Transferred entry: H+/K+-exchanging ATPase. Now EC 7.2.2.19, H+/K+-exchanging ATPase

## History
* EC 3.6.3.10 created 1984 as EC 3.6.1.36, transferred 2000 to EC 3.6.3.10, deleted 2018
